Candidate Mus musculus genes, from OCR of the figure and alias matching: ras, Nfe2l2, 106821731

Caption: VitC activates the classic ERK1/2 signaling pathway and causes the dissociation of Nrf2 from Keap1, which activates HO-1 gene expression after nuclear translocation by binding to the HO-1 AREs. The over-expression of HO-1, known as “preconditioning”, protects against HS related intestinal injury by inhibiting the inflammatory response, neutrophil infiltration and apoptosis. Legend: RTK, receptor tyrosine kinase; RAS, synaptic Ras-GTPase-activating protein; RAF (known as MAPK3), mitogen-activated protein kinase (MAPK); MEK (known as MAPK2); MAPK kinase; ERK1/2, extracellular signal-regulated kinase; Keap1, Kelch-like ECH-associated protein 1; Nrf2, NF-E2-related factor 2; ARE, antioxidant response element; HO-1, heme oxygenase-1; Znpp-IX, zinc protoporphyrin-IX.
Paper: Pharmacological Preconditioning with Vitamin C Attenuates Intestinal Injury via the Induction of Heme Oxygenase-1 after Hemorrhagic Shock in Rats. Bing Zhao, et al. PLoS One. 2014;9(6):e99134. PMC4057195, F10
Pathway figure: Pharmacological Preconditioning with Vitamin C Attenuates Intestinal Injury via the Induction of Heme Oxygenase-1 after Hemorrhagic Shock in Rats
